Cpb2 (MGI:MGI:1891837)
Organism: Mus musculus
Type: Gene Ontology causal activity model

Annotated activities:
- Cpb2 has carboxypeptidase activity [direct assay: PMID 10739389]